adenosylcobalamin biosynthesis I (anaerobic)

Organisms with evidence: Bacillus megaterium, Chlorobaculum tepidum, Leptospira interrogans, Methanocaldococcus jannaschii, Methanothermobacter thermautotrophicus, Propionibacterium freudenreichii, Propionibacterium freudenreichii shermanii, Salmonella enterica enterica serovar Typhimurium
Source: MetaCyc
The source copy stores no step order; order and directions below are inferred from shared metabolites.

Identifier: PWY-5507
Synonyms: adenosylcobalamin biosynthesis I (early cobalt insertion); vitamin B12 biosynthesis
Pathway class: Adenosylcobalamin de novo Biosynthesis
Sub-pathways: adenosylcobalamin biosynthesis from adenosylcobinamide-GDP I
Linked pathways: uroporphyrinogen-III -> tetrapyrrole biosynthesis I (from glutamate)
Expected taxonomic range: Archaea; Bacteria
Key reactions: anaerobic 5,6-dimethylbenzimidazole synthase; cobalamin 5'-phosphate synthase; L-threonine kinase; adenosylcobinamide-phosphate synthase
References: PMID 12686546, 16672609, 17211893, 2115763, 16042604, 17567575, 17142327, 3416881, 12917443, 11935176, 23155054, 16592942, 12408752, 12869542, 16936030, 12195810, 12486068, 16835730, 17209023

Summary:
General Background

Vitamin B12 (also known as adenosylcobalamin or coenzyme B12) was discovered in the 1920s after Minot and Murphy reported that they could cure the symptoms of pernicious anaemia by feeding patients with crude liver extract [Minot26] (they received the Nobel prize in 1934 for this discovery). The unknown factor has been isolated and subsequently crystallized in 1948 [Smith48, Rickes48], and was given the name vitamin B12 and, as it was shown to contain a cobalt ion, cobalamin [PMID 12195810].

Vitamin B12 is one of the most structurally complex small molecules made in Nature. It contains a contracted porphinoid ring with a cobalt ion ligated at its center and further held in place by a lower axial base (a dimethylbenzimidazole) and an upper methyl or adenosyl group. Its biosynthesis is similarly complex, and requires more than thirty genes. It's biosynthesis is confined to only some bacteria and archaea [PMID 11935176].

Two main pathways are known for coenzyme B12 biosynthesis - an aerobic pathway (see adenosylcobalamin biosynthesis II (late cobalt incorporation)) and an anaerobic pathway (this pathway). The main differences between these pathways are the timing of the Co2+ ion insertion and the ring-contraction mechanism (for more about ring contraction, see [PMID 16592942]). Co2+ is inserted early on in the anaerobic pathway, and rather late in the aerobic pathway. The two different routes then merge at cob(II)yrinate a,c-diamide, and the latter part of the pathway is identical, or at least very similar.

About This Pathway

The best characterized anaerobic pathway is the one from Salmonella enterica enterica serovar Typhimurium, although much of the early work was performed with the bacterium Propionibacterium freudenreichii shermanii and much of the more recent work was done with the bacterium Bacillus megaterium.

The biosynthesis of coenzyme B12 starts with the biosynthesis of the tetrapyrrole intermediate uroporphyrinogen-III, a common intermediate in the biosynthesis of several important compounds such as heme and chlorophyl. Uroporphyrinogen-III is converted to a corrin ring by a complex process that involves (among other things) the attachment of eight methyl groups, all derived from S-adenosyl-L-methionine (SAM). During the process the ring contracts via bonding of carbons C-1 and C-19, eliminating carbon C-20 from the ring. This contraction process converts the ring from a porphyrin ring to a corrin ring. Both the C-20 carbon and the added C-20 methyl group are lost in the form of acetaldehyde.

The intermediates formed prior to the formation of the corrin ring are called precorrins. The precorrins are numbered corresponding to the number of methyl groups that have been already introduced. If two different intermediates have the same number of methyl groups, they are also labeled by A or B (as in precorrin-6A). If there is still some uncertainty about an intermediate, it is given a temporary designation of X or Y.

There is indeed some uncertainty about the path from precorrin-2 to cobalt-precorrin-3. Early work, performed mostly with Salmonella enterica, suggested that this transition may be catalyzed in two steps - the insertion of cobalt into precorrin-2, which is catalyzed by cbiK, followed by methylation by cbiL. However, information gathered from multiple studies, most recently with the aerobic bacterium Bacillus megaterium that posseses a complete anaerobic pathway, suggests that this conversion may proceed through the oxidized factor intermediates, which is favored for the ease of cobalt insertion. Thus, precorrin-2 is first oxidized to sirohydrochlorin by cysG. Cobalt in then inserted (either by cbiK or cbiX), followed by methylation to cobalt-factor III and reduction to cobalt-precorrin-3 [PMID 12408752, 17567575, 16042604, 12917443, 12686546, 23155054].

The first intermediate with a corrin ring is cobyrinate. However, this intermediate still needs to be modified extensively. Successive amidation reactions transfer amide groups from two L-glutamine molecules to the carboxy groups a and c, resulting in cob(II)yrinate a,c-diamide. The Co2+ ion is then reduced to Co1+, and the molecule is adenosylated to form adenosyl-cobyrinate a,c-diamide. Additional amidation of the carboxyl groups b, d, e and g generates adenosylcobyrate. At this point the lower ligand base is synthesized and tethered to the corrin ring via a structure known as the nucleotide loop, which is composed of some form of (R)-1-aminopropan-2-ol and 5,6-dimethylbenzimidazole. More information about the biosynthesis of these side chains is provided at aminopropanol phosphate biosynthesis I and 5,6-dimethylbenzimidazole biosynthesis.

There is some uncertainty about the order in which some of the final reactions of the pathway occur. Depending on the order of the reactions, different intermediates may form. Recent findings suggest that (R)-1-amino-2-propanol O-2-phosphate is formed and added to adenosylcobyrate, forming |adenosyl-cobinamide phosphate, which is then phosphorylated by GTP to form adenosylcobinamide-GDP.

At least in Salmonella enterica enterica serovar Typhimurium α-ribazole 5'-phosphate, which is formed from 5,6-dimethylbenzimidazole, is then added, forming adenosylcobalamin 5'-phosphate [PMID 17209023]. The last reaction in the pathway is the dephosphorylation of adenosylcobalamin 5'-phosphate to coenzyme B12.

coenzyme B12 biosynthesis in archaea

It is well documented that some archaebacteria synthesize and require cobamides to live. For example, methanogens contain extraordinarily high concentrations of cobamides, in the form of cobalt-factor III and Pseudo B12, which are required for methanogenesis from H2, CO2, acetate and methanol [PMID 16672609, 16835730, 17142327] (for a review see [PMID 2115763]). Other archaea, such as the halophile Halobacterium sp. NRC-1 [PMID 12486068], the sulfur metabolizing Acidianus ambivalens [PMID 3416881] and the thermophile Moorella thermoacetica [PMID 17211893] also require cobamides. Comparative genomics studies find cobalamin biosynthetic genes in many archaea [PMID 12869542]. However, at this point the actual pathways employed by archaebacteria are not well understood.

Reaction steps:
1. a tRNAglu + L-glutamate + ATP => an L-glutamyl-[tRNAGlu] + diphosphate + AMP (EC 6.1.1.17; GLURS-RXN)
   enzyme: glutamyl-tRNAGlu synthetase [Bacillus subtilis], encoded by gltX (BSU00920)
   enzyme: glutamate—tRNA ligase [Escherichia coli], encoded by gltX (b2400); cofactors: Mg2+, Zn2+; inhibited by glutamyl-β-ketophosphonate-adenosine (competitive), 5'-O-[N-(L-glutamyl)-sulfamoyl] adenosine (competitive); located in cytosol
   enzyme: glutamyl-tRNAGlu synthetase, gene not recorded (protein Glutamyl-tRNAGlx synthetase)
   enzyme: glutamate-tRNA ligase [Deinococcus radiodurans], encoded by gltX
   follows step 2
2. an L-glutamyl-[tRNAGlu] + NADPH + H+ => (S)-4-amino-5-oxopentanoate + NADP+ + a tRNAglu (EC 1.2.1.70; GLUTRNAREDUCT-RXN)
   enzyme: glutamyl-tRNA reductase [Escherichia coli], encoded by hemA (b1210); located in cytosol
   enzyme: glutamyl-tRNA reductase [Arabidopsis thaliana], encoded by HEMA1 (At1g58290), HEMA2 (At1g09940)
3. (S)-4-amino-5-oxopentanoate => 5-aminolevulinate (EC 5.4.3.8; GSAAMINOTRANS-RXN)
   enzyme: glutamate-1-semialdehyde aminotransferase [Arabidopsis thaliana], encoded by GSA1 (At5g63570)
   enzyme: glutamate-1-semialdehyde aminotransferase [Escherichia coli], encoded by hemL (b0154); cofactors: pyridoxal 5'-phosphate; inhibited by carboxymethoxylamine, gabaculine; located in cytosol
   enzyme: glutamate-1-semialdehyde 2,1-aminomutase [Salmonella enterica], encoded by hemL (STM0202)
4. 2 5-aminolevulinate => H+ + 2 H2O + porphobilinogen (EC 4.2.1.24; PORPHOBILSYNTH-RXN)
   enzyme: porphobilinogen synthase [Homo sapiens], encoded by ALAD (P13716)
   enzyme: porphobilinogen synthase [Rhodobacter capsulatus], encoded by hemB (P42504)
   enzyme: porphobilinogen synthase, gene not recorded (protein δ-aminolevulinate dehydratase subunit); activated by ammonium (allosteric), K+ (allosteric), Li+ (allosteric), Rb+ (allosteric); inhibited by Mn2+, heme b, p-chloromercuribenzoate, hydrogen cyanide (competitive), pyridoxamine, pyridoxal 5'-phosphate (noncompetitive), pyridoxal, Mg2+, protoporphyrin IX
   enzyme: porphobilinogen synthase [Escherichia coli], encoded by hemB (b0369); cofactors: Zn2+; inhibited by o-phenanthroline, Mg2+; located in cytosol
   enzyme: porphobilinogen synthase [Cereibacter sphaeroides], encoded by hemB
5. 4 porphobilinogen + H2O => preuroporphyrinogen + 4 ammonium (EC 2.5.1.61; OHMETHYLBILANESYN-RXN)
   enzyme: hydroxymethylbilane synthase [Escherichia coli], encoded by hemC (b3805); cofactors: dipyrromethane cofactor; inhibited by pyridoxal 5'-phosphate, sodium tetrahydridoborate; located in cytosol
   enzyme: porphobilinogen deaminase [Arabidopsis thaliana], encoded by HEMC (At5g08280); cofactors: dipyrromethane cofactor; inhibited by Co2+, Zn2+, Ag+, Hg2+, hydroxylamine, Na+, 2-bromoporphobilinogen (competitive), ammonia, K+, Cd2+; located in chloroplast
   enzyme: porphobilinogen deaminase, gene not recorded; inhibited by I2, p-chloromercuribenzoate, Hg2+, N-ethylmaleimide
   enzyme: porphobilinogen deaminase [Homo sapiens], encoded by HMBS (P08397)
   enzyme: porphobilinogen deaminase [Cereibacter sphaeroides], encoded by hemC
6. preuroporphyrinogen => uroporphyrinogen-III + H2O (EC 4.2.1.75; UROGENIIISYN-RXN)
   enzyme: uroporphyrinogen III cosynthetase, gene not recorded; inhibited by sodium chloride, potassium chloride, Mg2+, sodium sulfate, ammonium chloride
   enzyme: uroporphyrinogen-III synthase [Escherichia coli], encoded by hemD (b3804); located in cytosol
   enzyme: uroporphyrinogen III synthase [Arabidopsis thaliana], encoded by AT2G26540 (At2g26540); located in chloroplast
   enzyme: uroporphyrinogen III synthase, gene not recorded
   enzyme: uroporphyrinogen-III synthase [Homo sapiens], encoded by UROS (P10746)
7. S-adenosyl-L-methionine + uroporphyrinogen-III => H+ + S-adenosyl-L-homocysteine + precorrin-1 (EC 2.1.1.107; UROPORIIIMETHYLTRANSA-RXN)
   enzyme: S-adenosyl-L-methionine:uroporphyrinogen-III C-methyltransferase [Methanobacterium ivanovii], encoded by corA (P29564)
   enzyme: uroporphyrinogen-III (C2)-methyltransferase [Salmonella enterica], encoded by cysG (STM3477)
   enzyme: S-adenosyl-L-methionine:uroporphyrinogen-III C-methyltransferase [Escherichia coli], encoded by cysG (b3368); located in cytosol
   enzyme: uroporphyrinogen-III C-methyltransferase [Saccharomyces cerevisiae], encoded by MET1 (YKR069W)
   enzyme: uroporphyrin-III (C2)-methyltransferase [Pseudomonas denitrificans], encoded by cobA (P21631); inhibited by uroporphyrinogen-III (allosteric)
8. S-adenosyl-L-methionine + precorrin-1 => S-adenosyl-L-homocysteine + precorrin-2 (EC 2.1.1.107; RXN-8675)
   enzyme: uroporphyrinogen-III (C7)-methyltransferase [Salmonella enterica], encoded by cysG (STM3477)
   enzyme: uroporphyrin-III (C7)-methyltransferase [Pseudomonas denitrificans], encoded by cobA (P21631); inhibited by S-adenosyl-L-homocysteine (allosteric)
   enzyme: S-adenosyl-L-methionine:precorrin-1 C-methyltransferase [Methanobacterium ivanovii], encoded by corA (P29564)
   enzyme: precorrin-1 C-methyltransferase [Saccharomyces cerevisiae], encoded by MET1 (YKR069W)
   enzyme: S-adenosyl-L-methionine:precorrin-1 C-methyltransferase [Escherichia coli], encoded by cysG (b3368); located in cytosol
9. precorrin-2 + NAD+ => 2 H+ + sirohydrochlorin + NADH (EC 1.3.1.76; DIMETHUROPORDEHYDROG-RXN)
   enzyme: precorrin-2 dehydrogenase [Escherichia coli], encoded by cysG (b3368); located in cytosol
   enzyme: precorrin-2 dehydrogenase [Bacillus megaterium], encoded by sirC (P61818)
   enzyme: precorrin-2 dehydrogenase [Salmonella enterica], encoded by cysG (STM3477)
   enzyme: precorrin-2 dehydrogenase [Saccharomyces cerevisiae], encoded by MET8 (YBR213W)
10. sirohydrochlorin + Co2+ => cobalt-sirohydrochlorin + 2 H+ (EC 4.99.1.3; 4.99.1.3-RXN)
   enzyme: sirohydrochlorin cobaltochelatase [Bacillus megaterium], encoded by cbiX (O87690)
   enzyme: sirohydrochlorin cobaltochelatase [Salmonella enterica], encoded by cbiK (STM2025)
11. S-adenosyl-L-methionine + cobalt-sirohydrochlorin => H+ + S-adenosyl-L-homocysteine + cobalt-factor III (EC 2.1.1.151; 2.1.1.151-RXN)
   enzyme: cobalt-sirohydrochlorin (C20)-methyltransferase [Salmonella enterica], encoded by cbiL (STM2024)
12. cobalt-factor III + a reduced unknown electron carrier => cobalt-precorrin-3 + an oxidized unknown electron carrier (RXN-14315)
   enzyme: cobalt-precorrin 3 synthase [Bacillus megaterium], encoded by cbiH60 (O87689); cofactors: a [4Fe-4S] iron-sulfur cluster
13. S-adenosyl-L-methionine + cobalt-precorrin-3 => cobalt-precorrin-4 + S-adenosyl-L-homocysteine (EC 2.1.1.131; RXN-8761)
   enzyme: cobalt-precorrin 3 methyltransferase [Bacillus megaterium], encoded by cbiH60 (O87689)
   enzyme: cobalt-precorrin-3 (C17)-methyltransferase [Salmonella enterica], encoded by cbiH (STM2027)
14. S-adenosyl-L-methionine + cobalt-precorrin-4 => S-adenosyl-L-homocysteine + cobalt-precorrin-5A + H+ (EC 2.1.1.271; RXN-8762)
   enzyme: cobalt precorrin-4 (C11)-methyltransferase [Salmonella enterica], encoded by cbiF (STM2029)
15. cobalt-precorrin-5A + H2O => H+ + cobalt-precorrin-5B + acetaldehyde (EC 3.7.1.12; RXN-8763)
   enzyme: cobalt-precorrin 5A hydrolase [Salmonella enterica], encoded by cbiG (STM2028)
16. S-adenosyl-L-methionine + cobalt-precorrin-5B => cobalt-precorrin-6A + S-adenosyl-L-homocysteine (EC 2.1.1.195; RXN-8764)
   enzyme: cobalt-precorrin-5B (C1)-methyltransferase [Salmonella enterica], encoded by cbiD (STM2032)
17. cobalt-precorrin-6A + NADH => cobalt-precorrin-6B + NAD+ (EC 1.3.1.106; RXN-8765)
   enzyme: cobalt-precorrin-6A reductase [Bacillus megaterium], encoded by cbiJ (O87691)
   enzyme: cobalt-precorrin-6A reductase [Salmonella enterica], encoded by cbiJ (STM2026)
18. S-adenosyl-L-methionine + cobalt-precorrin-6B + H+ => cobalt-precorrin-7 + S-adenosyl-L-homocysteine + CO2 (EC 2.1.1.196; RXN-8766)
   enzyme: cobalt-precorrin-6B (C15)-methyltransferase [decarboxylating] [Salmonella enterica], encoded by cbiT (STM2030)
19. S-adenosyl-L-methionine + cobalt-precorrin-7 => cobalt-precorrin-8 + S-adenosyl-L-homocysteine (EC 2.1.1.289; RXN-8767)
   enzyme: cobalt-precorrin-7 (C5)-methyltransferase [Salmonella enterica], encoded by cbiE (STM2031)
20. cobalt-precorrin-8 => cobyrinate + H+ (EC 5.4.99.60; RXN-8768)
   enzyme: cobalt-precorrin-8 methylmutase [Bacillus megaterium], encoded by cbiC (O87692)
   enzyme: cobalt-precorrin-8 methylmutase [Salmonella enterica], encoded by cbiC (STM2033)
21. cobyrinate + 2 L-glutamine + 2 ATP + 2 H2O => cob(II)yrinate a,c-diamide + 2 L-glutamate + 2 ADP + 2 phosphate + 2 H+ (EC 6.3.5.11; RXN-8769)
   enzyme: cobyrinate a,c-diamide synthase [Pseudomonas denitrificans], encoded by cobB (P21632)
   enzyme: cobyrinate A,C-diamide synthase [Salmonella enterica], encoded by cbiA (STM2035)
22. cob(II)yrinate a,c-diamide + a [corrinoid adenosyltransferase] => cob(II)yrinate a,c-diamide-[corrinoid adenosyltranferase] (RXN-19344)
   enzyme: corrinoid adenosyltransferase CobO [Salmonella enterica], encoded by cobA (STM1718)
   enzyme: corrinoid adenosyltransferase CobO [Pseudomonas denitrificans], encoded by cobO (P29930)
   follows step 24
23. a [reduced flavoprotein] + 2 cob(II)yrinate a,c-diamide-[corrinoid adenosyltranferase] => an [oxidized flavoprotein] + 2 cob(I)yrinate a,c-diamide-[corrinoid adenosyltranferase] + 2 H+ (EC 1.16.8.1; R343-RXN; spontaneous)
   enzyme: cob(II)yrinate a,c-diamide reductase [Brucella melitensis], encoded by cobR (Q8YHT7); cofactors: FMN
   enzyme: cob(II)yrinate a,c-diamide reductase [Salmonella enterica], encoded by fldA (STM0694); cofactors: FMN
   enzyme: cob(II)yrinate a,c-diamide reductase, gene not recorded (protein cob(II)yrinate a,c-diamide reductase subunit); cofactors: FAD
24. 2 ATP + 2 cob(I)yrinate a,c-diamide-[corrinoid adenosyltranferase] + 2 H+ => 2 adenosyl-cob(III)yrinate a,c-diamide + 2 triphosphate + 2 [corrinoid adenosyltransferase] (EC 2.5.1.17; R344-RXN)
   enzyme: corrinoid adenosyltransferase CobO [Salmonella enterica], encoded by cobA (STM1718)
   enzyme: corrinoid adenosyltransferase CobO [Pseudomonas denitrificans], encoded by cobO (P29930)
25. adenosyl-cob(III)yrinate a,c-diamide + 4 L-glutamine + 4 ATP + 4 H2O => 4 H+ + 4 L-glutamate + adenosylcobyrate + 4 ADP + 4 phosphate (EC 6.3.5.10; R345-RXN)
   enzyme: adenosyl-cobyric acid synthase [Pseudomonas denitrificans], encoded by cobQ (P29932); cofactors: Mg2+
   enzyme: adenosyl-cobyrate synthase [Salmonella enterica], encoded by cbiP (STM2019)
26. L-threonine + ATP => L-threonine 3-O-phosphate + ADP + H+ (EC 2.7.1.177; RXN-8626)
   enzyme: L-threonine kinase [Salmonella enterica], encoded by pduX (STM2058)
   enzyme: L-threonine kinase [Methanosarcina mazei], encoded by MmCobD (Q8PVB1)
   enzyme: L-threonine kinase [Cereibacter sphaeroides], encoded by bluE (Q3IZR9)
27. L-threonine 3-O-phosphate + H+ => (R)-1-amino-2-propanol O-2-phosphate + CO2 (EC 4.1.1.81; 4.1.1.81-RXN)
   enzyme: L-threonine-O-3-phosphate decarboxylase [Salmonella enterica], encoded by cobD (STM0644); cofactors: pyridoxal 5'-phosphate
   enzyme: threonine-phosphate decarboxylase [Pseudomonas denitrificans], encoded by cobC (P21633)
   enzyme: threonine-phosphate decarboxylase [Methanosarcina mazei], encoded by MmCobD (Q8PVB1)
28. ATP + adenosylcobyrate + (R)-1-amino-2-propanol O-2-phosphate => ADP + adenosyl-cobinamide phosphate + phosphate + H+ (EC 6.3.1.10; RXN-6261)
   enzyme: adenosylcobinamide-phosphate synthase [Salmonella enterica], encoded by cbiB (STM2034); located in inner membrane (sensu Gram-negative Bacteria)
   enzyme: adenosylcobinamide-phosphate synthase [Halobacterium sp. NRC-1], encoded by cbiB (B0R5X4)
   enzyme: adenosylcobinamide-phosphate synthase [Pseudomonas denitrificans], encoded by cobD (P21634); activated by Mg2+ (allosteric)
   follows step 25
29. H+ + adenosyl-cobinamide phosphate + GTP => adenosylcobinamide-GDP + diphosphate (EC 2.7.7.62; COBINPGUANYLYLTRANS-RXN)
   enzyme: GTP:adenosylcobinamide-phosphate guanylyltransferase [Salmonella enterica], encoded by cobU (STM2018)
   enzyme: adenosylcobinamide-phosphate guanylyltransferase [Halobacterium sp. NRC-1], encoded by cobY (B0R5X6)
   enzyme: cobinamide phosphate guanylyltransferase [Pseudomonas denitrificans], encoded by cobP (P29931)
30. S-adenosyl-L-methionine + 5-amino-1-(5-phospho-β-D-ribosyl)imidazole + a reduced unknown electron carrier => 5-hydroxybenzimidazole + phosphate + ammonium + formate + 5'-deoxyadenosine + L-methionine + 2 H+ + an oxidized unknown electron carrier (EC 4.1.99.23; RXN-17122)
   enzyme: 5-hydroxybenzimidazole synthase [Eubacterium limosum], encoded by bzaB (E3GQA9) + bzaA (E3GQA8)
   enzyme: 5-hydroxybenzimidazole synthase [Geobacter sulfurreducens PCA], encoded by bzaF (GSU3005); cofactors: a [4Fe-4S] iron-sulfur cluster
   enzyme: 5-hydroxybenzimidazole synthase [Moorella thermoacetica], encoded by bzaB (Moth_1722) + bzaA (Moth_1723)
   enzyme: 5-hydroxybenzimidazole synthase [Desulfuromonas acetoxidans DSM 684], encoded by bzaF (Dace_2479); cofactors: a [4Fe-4S] iron-sulfur cluster
31. S-adenosyl-L-methionine + 5-hydroxybenzimidazole => 5-methoxybenzimidazole + S-adenosyl-L-homocysteine + H+ (EC 2.1.1.M9; RXN-17123)
   enzyme: 5-hydroxy-benzimidazole O-methyltransferase [Eubacterium limosum], encoded by bzaC (E3GQB1)
   enzyme: 5-hydroxy-benzimidazole O-methyltransferase [Moorella thermoacetica], encoded by bzaC (A0A0K1Y1W0)
32. S-adenosyl-L-methionine + 5-methoxybenzimidazole => 5-methoxy-6-methylbenzimidazole + S-adenosyl-L-homocysteine + H+ (EC 2.1.1.M10; RXN-17124)
   enzyme: 5-methoxy-benzimidazole C-methyltransferase [Eubacterium limosum], encoded by bzaD (E3GQB2)
33. 5-methoxy-6-methylbenzimidazole => 5,6-dimethylbenzimidazole (RXN-17125)
   enzyme: anaerobic 5,6-dimethylbenzimidazole synthase [Eubacterium limosum], encoded by bzaE (E3GQB3)
34. β-nicotinate D-ribonucleotide + 5,6-dimethylbenzimidazole => α-ribazole 5'-phosphate + nicotinate + H+ (EC 2.4.2.21; DMBPPRIBOSYLTRANS-RXN)
   enzyme: nicotinate-nucleotide--dimethylbenzimidazole phosphoribosyltransferase [Pseudomonas denitrificans], encoded by cobT (P29935)
   enzyme: nicotinate-nucleotide--dimethylbenzimidazole phosphoribosyltransferase [Salmonella enterica], encoded by cobT (STM2016)
   enzyme: nicotinate D-ribonucleotide:5,6-dimethylbenzimidazole phospho-D-ribosyltransferase [Sporomusa ovata], encoded by arsB (F6MZ56) + arsA (F6MZ55)
35. adenosylcobinamide-GDP + α-ribazole 5'-phosphate => adenosylcobalamin 5'-phosphate + GMP + H+ (EC 2.7.8.26; COBALAMIN5PSYN-RXN)
   enzyme: adenosylcobalamin synthase [Methanothermobacter thermautotrophicus], encoded by cobS (MTH_1112); located in plasma membrane
   enzyme: adenosyl-cobalamin-5'-phosphate synthase [Pseudomonas denitrificans], encoded by cobV (P29936); cofactors: Mg2+
   enzyme: cobalamin 5'-phosphate synthase [Escherichia coli], encoded by cobS (b1992); located in inner membrane (sensu Gram-negative Bacteria)
   enzyme: adenosylcobinamide-GDP:α-ribazole-5-phosphate ribazoletransferase [Salmonella enterica], encoded by cobS (STM2017); located in inner membrane (sensu Gram-negative Bacteria)
   follows step 29
36. adenosylcobalamin 5'-phosphate + H2O => adenosylcobalamin + phosphate (EC 3.1.3.73; RXN-8770)
   enzyme: α-ribazole-5'-phosphate phosphatase [Methanosarcina mazei], encoded by cobZ (Q8PVB3)
   enzyme: adenosylcobalamine-5'-phosphate phosphatase [Salmonella enterica], encoded by cobC (STM0643)
   enzyme: adenosylcobalamin 5'-phosphate phosphatase [Methanopyrus kandleri], encoded by cbiS (Q8TUT1)
   enzyme: adenosylcobalamin 5'-phosphate phosphatase [Escherichia coli], encoded by cobC (b0638); located in cytosol

Genes (61): gltX, hemA, HEMA1, HEMA2, GSA1, hemL, ALAD, hemB, hemC, HEMC, HMBS, hemD, AT2G26540, UROS, corA, cysG, MET1, cobA, sirC, MET8, cbiX, cbiK, cbiL, cbiH60, cbiH, cbiF, cbiG, cbiD, cbiJ, cbiT, cbiE, cbiC, cobB, cbiA, cobO, cobR, fldA, cobQ, cbiP, pduX, MmCobD, bluE, cobD, cobC, cbiB, cobU, cobY, cobP, bzaB, bzaA, bzaF, bzaC, bzaD, bzaE, cobT, arsB, arsA, cobS, cobV, cobZ, cbiS
